Betaine biosynthesis via choline pathway in Photobacterium profundum (strain SS9)

Class: Amine and polyamine biosynthesis

Sub-pathway: betaine aldehyde from choline (cytochrome c reductase route)
Step 1 of 1: Oxygen-dependent choline dehydrogenase, gene betA (PBPRB1745), UniProt Q6LGH5, EC 1.1.99.1, 1.2.1.8
  choline + A = betaine aldehyde + AH2 [RHEA:17433]
  betaine aldehyde + NAD(+) + H2O = glycine betaine + NADH + 2 H(+) [RHEA:15305]
  Cofactors: FAD
  Evidence for the pathway: by sequence model
